Pyridoxic Acid
Rattus norvegicus, Comparative Toxicogenomics Database, MeSH D011735

Interactions in context:
- [COL2A1 protein co-treated with Freund's Adjuvant] results in decreased abundance of Pyridoxic Acid (PMID 24709313)

Effects on cell and tissue processes:
- [1,2-bis(2,4,6-tribromophenoxy)ethane affects cellular metabolic process] which results in increased abundance of Pyridoxic Acid, in Serum (PMID 38969211)
